MNXR166920: reaction in the MetaNetX namespace

Reaction: CMP (MNXM1103302) + H(+) (MNXM1) + a 1,2-diacyl-sn-glycero-3-phospho-N-methylethanolamine (MNXM32126) = a 1,2-diacyl-sn-glycerol (MNXM1108364) + CDP-N-methylethanolamine (MNXM3941)
Mass and charge balanced.
Compounds:
- CMP (MNXM1103302; chebi:60377), C9H12N3O8P, charge -2, SMILES NC1=NC(=O)N([C@@H]2O[C@H](COP(=O)([O-])[O-])[C@@H](O)[C@H]2O)C=C1
- H(+) (MNXM1; mnx:PROTON), H, charge 1, SMILES [H+]
- a 1,2-diacyl-sn-glycero-3-phospho-N-methylethanolamine (MNXM32126; chebi:64573), C8H14NO8P*2, charge 0, SMILES [*]C(=O)OC[C@H](COP(=O)([O-])OCC[NH2+]C)OC([*])=O
- a 1,2-diacyl-sn-glycerol (MNXM1108364; chebi:17815), C5H6O5*2, charge 0, SMILES [*]C(=O)OC[C@H](CO)OC([*])=O
- CDP-N-methylethanolamine (MNXM3941; chebi:57547), C12H21N4O11P2, charge -1, SMILES C[NH2+]CCOP(=O)([O-])OP(=O)([O-])OC[C@H]1O[C@@H](N2C=CC(N)=NC2=O)[C@H](O)[C@@H]1O

The same reaction in each source database:
- Rhea 33771: CDP-N-methylethanolamine + a 1,2-diacyl-sn-glycerol = a 1,2-diacyl-sn-glycero-3-phospho-N-methylethanolamine + CMP + H(+)
